MNXR149674: reaction in the MetaNetX namespace

Reaction: 1-piperideine = 5-aminopentanal
Not balanced or not checked.
Compounds:
- 1-piperideine (MNXM1438; chebi:144897), C5H10N, charge 1, SMILES C1=[NH+]CCCC1
- 5-aminopentanal (MNXM5010; chebi:144896), C5H12NO, charge 1, SMILES [NH3+]CCCCC=O

The same reaction in each source database:
- KEGG R06741: 5-Aminopentanal <=> Piperideine
